Target: MIPEP
Organism: Homo sapiens
Identifier: Q99797
Protein name: Mitochondrial intermediate peptidase

Regulation collected from pathway and interaction resources:
FOXP3 (Forkhead box protein P3) regulates transcription of MIPEP [HTRIdb; PMID 20554955]
Transcription factors without a cited paper, each regulates transcription of MIPEP: E2F1 [ARACNe-GTEx, PAZAR, RegNetwork, TRED, DoRothEA confidence A]

Intercellular roles and location: intracellular